coenzyme-B sulfoethylthiotransferase
EC 2.8.4.1
Class: Transferases > Transferring sulfur-containing groups > Transferring alkylthio groups
Systematic name: methyl-CoM:CoB S-(2-sulfoethyl)thiotransferase
Also called: methyl-CoM reductase; methyl coenzyme M reductase

## Reaction
* methyl-CoM + CoB = CoM-S-S-CoB + methane

## Reactions in KEGG
* Coenzyme B + 2-(Methylthio)ethanesulfonate <=> Coenzyme M 7-mercaptoheptanoylthreonine-phosphate heterodisulfide + Methane (R04541)

## Substrates
* methyl-CoM; CoB

## Products
* CoM-S-S-CoB; methane

## Pathways
* Methane metabolism (map00680)
* Metabolic pathways (map01100)
* Microbial metabolism in diverse environments (map01120)

## Comment
* This enzyme catalyses the final step in methanogenesis, the biological production of methane. This important anaerobic process is carried out only by methanogenic archaea. The enzyme can also function in reverse, for anaerobic oxidation of methane.The enzyme requires the hydroporphinoid nickel complex coenzyme F430. Highly specific for coenzyme B with a heptanoyl chain; ethyl CoM and difluoromethyl CoM are poor substrates. The sulfide sulfur can be replaced by selenium but not by oxygen.

## Orthologs
* methyl-coenzyme M reductase gamma subunit (mcrG, K00402)
* methyl-coenzyme M reductase beta subunit (mcrB, K00401)
* methyl-coenzyme M reductase alpha subunit (mcrA, K00399)

## History
* EC 2.8.4.1 created 2001, modified 2011

## References
* Bobik TA et al. Evidence that the heterodisulfide of coenzyme M and 7-mercaptoheptanoylthreonine phosphate is a product of the methylreductase reaction in Methanobacterium. Biochem Biophys Res Commun 149:455-60 (1987) PMID:3122735
* Ellermann J et al. The final step in methane formation: investigations with highly purified methyl coenzyme M reductase component C from Methanobacterium thermoautotrophicum (strain Marburg). Eur J Biochem 184:63-68 (1988)
* Ermler U et al. Crystal structure of methyl-coenzyme M reductase: the key enzyme of biological methane formation. Science 278:1457-62 (1997) PMID:9367957
* Signor L et al. Methane formation by reaction of a methyl thioether with a photo-excited nickel thiolate--a process mimicking methanogenesis in archaea. PMID:11072815
* Scheller S et al. The key nickel enzyme of methanogenesis catalyses the anaerobic oxidation of methane. Nature 465:606-8 (2010) PMID:20520712
